Organism: Mus musculus
Source: miRTarBase
Content: experimentally tested microRNA to target interactions; genes are those of the organism named

Repressed targets with strong evidence (1):
- Rictor (RPTOR independent companion of MTOR, complex 2): Luciferase reporter assay, Western blotting, qRT-PCR (site AUAAAACUGCCUUUCCAGAGA); PMID 35729559

microRNA: mMU-miR-326-3p
